EC 2.7.1.234: D-tagatose-1-phosphate kinase

Reaction catalysed:
- alpha-D-tagatopyranose 1-phosphate + ATP = D-tagatofuranose 1,6-bisphosphate + ADP + H(+)
Comments:
- The enzyme, which has been purified from the bacteria Klebsiella oxytoca and Bacillus licheniformis, is part of a D-tagatose catabolic pathway.
- The substrate, which occurs in a pyranose form in solution, undergoes a change to the furanose conformation after binding to the enzyme, in order to permit phosphorylation at C-6.
Class: Transferases (EC 2.-.-.-) > Transferring phosphorus-containing groups (EC 2.7.-.-) > Phosphotransferases with an alcohol group as acceptor (EC 2.7.1.-)
Rhea reactions: alpha-D-tagatopyranose 1-phosphate + ATP = D-tagatofuranose 1,6-bisphosphate + ADP + H(+) (RHEA:69536)
Cofactors recorded on its proteins: Mg(2+) (2)
Pathways recorded on its proteins:
- Carbohydrate degradation (2)

Swiss-Prot proteins (2 in 2 organisms):
- Bacillus licheniformis (strain ATCC 14580 / DSM 13 / JCM 2505 / CCUG 7422 / NBRC 12200 / NCIMB 9375 / NCTC 10341 / NRRL NRS-1264 / Gibson 46): tagK (Q65EY9)
- Klebsiella oxytoca: tagK (Q8VS15)
